PLXNA1: pathway-derived functional interactions
Reactome functional interaction network. Organism: Homo sapiens.

- PLXNA1 acts on [catalysis, same complex, shared input] CDK5, CDK5R1, CRMP1, DPYSL2, DPYSL3, DPYSL4, DPYSL5.
- PLXNA1 acts on [catalysis, same complex] LIMK1.
- PLXNA1 acts on [catalysis] RRAS.
- PLXNA1 is acted on by [catalysis, same complex, shared input] FES.
- PLXNA1 is acted on by [catalysis] GSK3B.
- PLXNA1 is acted on by [expression control] WT1.
- PLXNA1 is functionally linked, without direction, to [same complex, shared input] FARP2, NRP1, PAK1, PAK2, PAK3, RAC1, RHOD, RND1, SEMA3A, SEMA6D.
- PLXNA1 is functionally linked, without direction, to [same complex] FYN, TREM2, TYROBP.